Text mining of the figure suggests these Homo sapiens genes: PARL, BNIP3, MEN1, FUNDC1, ULK1, MUL1, SAMM50

Caption: In normal mitochondria, PARK6 gene coding transports PINK1 into the mitochondria via the TIM complex, where PINK1 is cleaved by MPP and PARL into ΔN-PINK1, maintaining mitochondrial function. In abnormal mitochondria, there are two autophagy mechanisms: ubiquitin-independent and ubiquitin-dependent. In the ubiquitin-independent mechanism, PINK1 accumulates and recruits Parkin protein to initiate the autophagy process. In the ubiquitin-dependent mechanism, proteins such as Nix/BNIP3L participate in ubiquitination marking, promoting the formation of autophagosomes. Ultimately, abnormal mitochondria are degraded through the fusion of autophagosomes with lysosomes. MPP, mitochondria-penetrating peptide; PARK6/PINK1, PTEN-induced putative kinase 1; PARL, progerin-associated rhodopsin; TIM, translocase of inner mitochondrial membrane. Created in Biorender.u0. (2025) https://BioRender.com/aoyjyr5
Paper: Double-edged mitophagy: balancing inflammation and resolution in lung disease. Sijia Tian, et al. Clin Sci (Lond). 2025 Oct 08;139(19). PMC12599259, F1
Pathway figure: Mitophagy pathways
